Pathway figure: Light-cycle of rhodopsin
Paper: G Protein–Coupled Receptor Rhodopsin. Krzysztof Palczewski. Annu Rev Biochem. ;75:743-767. PMC1560097, Figure 3
Automatic matches of the figure's words to Homo sapiens gene names (unchecked): SAMD9L, MAX, HLA-DRB1

Caption: Light-cycle of rhodopsin. (a) Rhodopsin and 11-cis-retinal. Rhodopsin consists of a colorless protein moiety (the opsin) and the chromophore, 11-cis-retinylidene, which imparts a red color to rhodopsin. The chromophore, a geometric isomer of vitamin A in aldehyde form, is coupled to opsin via the protonated Schiff base at Lys296, located in the transmembrane domain of the protein. Bovine rhodopsin absorbs at a λmax = 498 nm. (b) Photoactivated rhodopsin. Absorption of light by rhodopsin leads with high probability (~65%) to photoisomerization of the cis C11-C12 chromophore double bond to a trans configuration. The probability of isomerization depends only modestly on the wavelength of the light (). This reaction, one of the fastest photochemical reactions known in biology, produces multiple intermediates that culminate in the formation of the G protein–activating state, termed metarhodopsin II, or Meta II. (c) Opsin without chromophore. Ultimately the photoisomerized chromophore, all-trans-retinylidene, is released from the opsin as all-trans-retinal and reduced to alcohol by short-chain alcohol dehydrogenases, such as prRDH, retSDR, and RDH12. The all-trans chromophore diffuses to the adjacent retinal pigment epithelium, where it undergoes enzymatic transformation back to 11-cis-retinal in a metabolic pathway known as the retinoid cycle. Opsin recombines with replenished 11-cis-retinal to form rhodopsin. (d ) Reaction scheme of rhodopsin photoactivation. Upon absorption of a photon by rhodopsin and electronic excitation, fast isomerization of 11-cis-retinylidene to all-trans-retinylidene takes place. At body temperature, the Meta I and Meta II exist in equilibrium shifted toward Meta II. In vitro, further decay of rhodopsin to both opsin and free all-trans-retinal or to Meta III is possible. In vivo, Meta III is not formed at significant levels because it decomposes in the presence of G protein transducin (). In vitro, prolonged incubation of Meta II involves a thermal isomerization of the chromophore double bond with Lys296 to an all-trans-15-syn configuration. This isomerization step is catalyzed by the opsin itself (). On the left are maximal temperatures at which indicated intermediates can be trapped, and on the right is time required for that particular transformation. In the brackets are λmax of absorption for different intermediates. The reaction scheme is based on Shichida & Imai [(); see also the thermodynamic properties of these reactions ()].
